MNXR197490: didemethylasteriquinone D reductase

Reaction: 2 NADH (MNXM10) + didemethylasterriquinone D (MNXM1100722) + 3 H(+) (MNXM1) = hydrodidemethylasterriquinone D (MNXM1363713) + 2 NAD(+) (MNXM8)
Mass and charge balanced.
Compounds:
- NADH (MNXM10; chebi:57945), C21H27N7O14P2, charge -2, SMILES NC(=O)C1=CN([C@@H]2O[C@H](COP(=O)([O-])OP(=O)([O-])OC[C@H]3O[C@@H](N4C=NC5=C4N=CN=C5N)[C@H](O)[C@@H]3O)[C@@H](O)[C@H]2O)C=CC1
- didemethylasterriquinone D (MNXM1100722; chebi:192553), C22H13N2O4, charge -1, SMILES O=C1C(O)=C(C2=CNC3=CC=CC=C32)C(=O)C([O-])=C1C1=CNC2=CC=CC=C21
- H(+) (MNXM1; mnx:PROTON), H, charge 1, SMILES [H+]
- hydrodidemethylasterriquinone D (MNXM1363713; seedM:cpd35432), C22H18N2O4, charge 0, SMILES O=C1C(O)C(C2=CNC3=CC=CC=C32)C(=O)C(O)C1C1=CNC2=CC=CC=C21
- NAD(+) (MNXM8; chebi:57540), C21H26N7O14P2, charge -1, SMILES NC(=O)C1=CC=C[N+]([C@@H]2O[C@H](COP(=O)([O-])OP(=O)([O-])OC[C@H]3O[C@@H](N4C=NC5=C4N=CN=C5N)[C@H](O)[C@@H]3O)[C@@H](O)[C@H]2O)=C1

The same reaction in each source database:
- ModelSEED rxn42608 (didemethylasteriquinone D reductase): 2 NADH + 2 H+ + 3,6-dihydroxy-2,5-diindol-3'-yl-1,4-benzoquinone = 2 NAD + hydrodidemethylasterriquinone D
